notoamide T (cpd32358) in ModelSEED biochemistry

formula C26H31N3O3, charge 0, mass 433.549; SMILES CC(C)=CCc1c(O)ccc2c3c([nH]c12)C(C)(C)[C@@H]1CC24CCCN2C(=O)C1(C3)NC4=O; InChIKey RWBYEKCUNMXINJ-RAYWSRASSA-N

MetaCyc CPD-17358

Formed in:
- notoamide S <=> 2 H+ + notoamide T (rxn42609)
Consumed in:
- notoamide T <=> 2 H+ + (+)-stephacidin A (rxn42598)